Organism: Mus musculus

Receptors in cell-cell communication lists:
- Adra1a (Alpha-1A adrenergic receptor): listed by CellChatDB v2; Noradrenaline signalling; non-protein signaling
- Adra1b (Alpha-1B adrenergic receptor): listed by CellChatDB v2; Noradrenaline signalling; non-protein signaling
- Adra1d (Alpha-1D adrenergic receptor): listed by CellChatDB v2; Noradrenaline signalling; non-protein signaling
- Adra2a (Alpha-2A adrenergic receptor): listed by CellChatDB v2; Noradrenaline signalling; non-protein signaling
- Adra2b (Alpha-2B adrenergic receptor): listed by CellChatDB v2; Noradrenaline signalling; non-protein signaling
- Adra2c (Alpha-2C adrenergic receptor): listed by CellChatDB v2; Noradrenaline signalling; non-protein signaling
- Adrb1 (Beta-1 adrenergic receptor): listed by CellChatDB v2; Noradrenaline signalling; non-protein signaling
- Adrb2 (Beta-2 adrenergic receptor): listed by CellChatDB v2; Noradrenaline signalling; non-protein signaling
- Adrb3 (Beta-3 adrenergic receptor): listed by CellChatDB v2; Noradrenaline signalling; non-protein signaling

Ligand: Dbh+Slc18a2